Automatic matches of the figure's words to Homo sapiens gene names (unchecked): FRS2, GRB2, JUN, RHO

Caption: Neurotrophin signalling. This depicts the interactions of each neurotrophin with Trk and p75NTR receptors and major intracellular signalling pathways activated through each receptor. The p75NTR receptor regulates three major signalling pathways. NF-κB activation results in transcription of multiple genes, including several that promote neuronal survival. Activation of the Jun kinase pathway similarly controls activation of several genes, some of which promote neuronal apoptosis. Ligand engagement of p75NTR also regulates the activity of Rho, which controls growth cone motility. Pro-apoptosis actions of p75NTR appear to require the presence of sortilin, which functions as a co-receptor for the neurotrophins. Sortilin is not depicted in this figure, but is described in the text. Each Trk receptor also controls three major signalling pathways. Activation of Ras results in activation of the MAP kinase-signalling cascade, which promotes neuronal differentiation including neurite outgrowth. Activation of PI3 kinase through Ras or Gab1 promotes survival and growth of neurons and other cells. Activation of PLC-γ1 results in activation of Ca2+- and protein kinase C-regulated pathways that promote synaptic plasticity. Each of these signalling pathways also regulates gene transcription. Many additional adaptors for p75NTR and Trk receptors have been identified which are not depicted in this figure for simplicity, but are described in more detail in the text. Interactions between p75NTR and Trk receptors are not depicted in this figure, but are described in the text. p75NTR also appears to function as constituent of other receptor complexes, most notably the Nogo receptor complex. These interactions and signalling pathways are not depicted here.
Paper: Neurotrophin-regulated signalling pathways. Louis F Reichardt. Philos Trans R Soc Lond B Biol Sci. 2006 Sep 29;361(1473):1545-1564. PMC1664664, F2
Pathway figure: Neurotrophin signalling
